sodium tetrasulfide
Mus musculus, Comparative Toxicogenomics Database, MeSH C519323

Effects on cell and tissue processes:
- sodium tetrasulfide inhibits the reaction [Cadmium Chloride results in increased cellular response to cadmium ion], in Hepatocytes, Cells, Cultured (PMID 29116755)
- sodium tetrasulfide inhibits the reaction [Thiosulfates results in increased cellular response to cadmium ion], in Hepatocytes, Cells, Cultured (PMID 29116755)
- sodium tetrasulfide inhibits the reaction [Cadmium Chloride results in increased cellular response to stress], in Hepatocytes, Cells, Cultured (PMID 29116755)
- sodium tetrasulfide inhibits the reaction [Thiosulfates results in increased cellular response to stress], in Hepatocytes, Cells, Cultured (PMID 29116755)
- sodium tetrasulfide inhibits the reaction [Cadmium Chloride results in increased positive regulation of cell death], in Hepatocytes, Cells, Cultured (PMID 29116755)
- sodium tetrasulfide inhibits the reaction [Thiosulfates results in increased positive regulation of cell death], in Hepatocytes, Cells, Cultured (PMID 29116755)
- [sodium tetrasulfide co-treated with Cadmium Chloride] results in increased sulfur compound biosynthetic process, in Hepatocytes, Cells, Cultured (PMID 29116755)
- [[sodium tetrasulfide co-treated with Cadmium Chloride] results in increased sulfur compound biosynthetic process] which results in increased chemical synthesis of cadmium sulfide, in Hepatocytes, Cells, Cultured (PMID 29116755)
- [[sodium tetrasulfide co-treated with Cadmium Chloride] results in increased sulfur compound biosynthetic process] which results in increased chemical synthesis of Thiosulfates, in Hepatocytes, Cells, Cultured (PMID 29116755)
